A KEGG ortholog group

Functional classification
- KEGG Orthology (KO) > Brite Hierarchies > Protein families: signaling and cellular processes > Secretion system
- KEGG Orthology (KO) > Brite Hierarchies > Protein families: signaling and cellular processes > Bacterial motility proteins
- Secretion system > Type II secretion system > Tight adherence (Tad) export apparatus
- Bacterial motility proteins > Pilus system > Pilus assembly proteins

The ortholog described above: pilus assembly protein CpaD
KEGG ortholog K02281
Symbol: cpaD

Cross-references
- TC: 3.A.7.18

References
- Skerker JM and Shapiro L. Identification and cell cycle control of a novel pilus system in Caulobacter crescentus. EMBO J 19:3223-34 (2000) PMID:10880436
